UST-AS1 (Homo sapiens): relations recorded in Comparative Toxicogenomics Database

UST-AS1 is affected by sunitinib [PMID 31533062].